Hrk1 Plays Both Hog1-Dependent and -Independent Roles in Controlling Stress Response and Antifungal Drug Resistance in Cryptococcus neoformans
Hrk1 Plays Both Hog1-Dependent and -Independent Roles in Controlling Stress Response and Antifungal Drug Resistance in Cryptococcus neoformans . Seo-Young Kim, et al. PLoS One. 2011;6(4):e18769. PMC3076434, Figure 8

Basal and stress-induced expressions of HRK1 are governed by the Hog1 MAPK. An unknown signaling component upstream of the Ssk2 MAPKKK, other than the Ssk1 response regulator, may trigger the Hog1 MAPK module (Ssk2-Pbs2-Hog1) in response to osmotic and oxidative stresses. Hrk1 is involved in intracellular glycerol synthesis upon fludioxonil treatment via the HOG pathway. However, Hrk1 appears to play several Hog1-independent roles. Independent of the HOG pathway modulating ergosterol biosynthesis, Hrk1 promotes susceptibility to polyene and azole drugs. Furthermore, Hrk1 is partly involved in promoting resistance to oxidative damaging agents, such as diamide, and melanin biosynthesis, which is in stark contrast to Hog1. In conclusion, Hrk1 plays both Hog1-dependent and –independent roles in C. neoformans.

Automatic matches of the figure's words to Homo sapiens gene names (unchecked): BUB1B, MFAP1, KCNJ4
